Malonyl-CoA biosynthesis in Bacillus subtilis (strain 168)

Class: Lipid metabolism

Sub-pathway: malonyl-CoA from acetyl-CoA
Step 1 of 1: Acetyl-coenzyme A carboxylase carboxyl transferase subunit alpha, gene accA (BSU29200), UniProt O34847, EC 2.1.3.15
  N(6)-carboxybiotinyl-L-lysyl-[protein] + acetyl-CoA = N(6)-biotinyl-L-lysyl-[protein] + malonyl-CoA [RHEA:54728]
  Regulation: Inhibited by pyrrolidine dione antibiotics moiramide B (CPD1) and CPD2.
  Location: Cytoplasm
  Evidence for the pathway: by sequence model
Step 1 of 1: Biotin carboxylase 1, gene accC1 (BSU24340), UniProt P49787, EC 6.3.4.14
  N(6)-biotinyl-L-lysyl-[protein] + hydrogencarbonate + ATP = N(6)-carboxybiotinyl-L-lysyl-[protein] + ADP + phosphate + H(+) [RHEA:13501]
  Cofactors: Mg(2+), Mn(2+)
  Evidence for the pathway: by similarity
Step 1 of 1: Biotin carboxylase 2, gene accC2 (BSU18240), UniProt O34544, EC 6.3.4.14
  N(6)-biotinyl-L-lysyl-[protein] + hydrogencarbonate + ATP = N(6)-carboxybiotinyl-L-lysyl-[protein] + ADP + phosphate + H(+) [RHEA:13501]
  Cofactors: Mg(2+), Mn(2+)
  Function: This protein is a component of the acetyl coenzyme A carboxylase complex; first, biotin carboxylase catalyzes the carboxylation of the carrier protein and then the transcarboxylase transfers the carboxyl group to form malonyl-CoA.
  Evidence for the pathway: by similarity
Step 1 of 1: Acetyl-coenzyme A carboxylase carboxyl transferase subunit beta, gene accD (BSU29210), UniProt C0SP93, EC 2.1.3.15
  N(6)-carboxybiotinyl-L-lysyl-[protein] + acetyl-CoA = N(6)-biotinyl-L-lysyl-[protein] + malonyl-CoA [RHEA:54728]
  Cofactors: Zn(2+)
  Regulation: Inhibited by pyrrolidine dione antibiotics moiramide B (CPD1) and CPD2.
  Location: Cytoplasm
  Evidence for the pathway: by sequence model
